b-D-mannosyl-R (cpd28377) in ModelSEED biochemistry

formula C9H15NO7R3, charge 1; SMILES *[NH2+][C@H](C(*)=O)C(*)O[C@@H]1O[C@H](CO)[C@@H](O)[C@H](O)[C@@H]1O

Synonyms: a [glycoprotein]-D-mannose; a beta-D-mannosyl-[protein]; beta-D-mannosyl-R

MetaCyc b-D-mannosyl-R

Formed in:
- H2O + Glycoprotein 6-(D-glucose-1-phospho)-D-mannose <=> H+ + Glucose-1-phosphate + b-D-mannosyl-R (rxn47135, EC 3.1.4.51)
Consumed in:
- UDP-N-acetylglucosamine + b-D-mannosyl-R <=> UDP + H+ + NAc-glucosaminyl-b-D-mannosyl-R (rxn17524, EC 2.4.1.144)
- UDP-glucose + b-D-mannosyl-R <=> H+ + UMP + Glycoprotein 6-(D-glucose-1-phospho)-D-mannose (rxn42135, EC 2.7.8.19)